Reaction: Cholesterol-Ester-9,12,15,18,21-Tetra (MNXM1092255) + H2O (WATER) = (9Z,12Z,15Z,18Z,21Z)-tetracosapentaenoate (MNXM12997) + cholesterol (MNXM726122)
Not balanced or not checked.
Compounds:
- Cholesterol-Ester-9,12,15,18,21-Tetra (MNXM1092255; biggM:M01482)
- H2O (WATER; mnx:WATER), H2O, charge 0, SMILES [H]O[H]
- (9Z,12Z,15Z,18Z,21Z)-tetracosapentaenoate (MNXM12997; chebi:77201), C24H37O2, charge -1, SMILES CC/C=C\C/C=C\C/C=C\C/C=C\C/C=C\CCCCCCCC(=O)[O-]
- cholesterol (MNXM726122; chebi:16113), C27H46O, charge 0, SMILES CC(C)CCC[C@@H](C)[C@H]1CC[C@H]2[C@@H]3CC=C4C[C@@H](O)CC[C@]4(C)[C@H]3CC[C@]12C

The same reaction in each source database:
- BiGG: H+ + Chsterol c + Tetracosapentaenoic acid, n-3 = H2O H2O + Cholesterol-Ester-9,12,15,18,21-Tetra

Names: Steryl-Ester Acylhydrolase

Source identifiers: BiGG HMR_3725
MetaNetX MNXR158801
